MNXR157820: Transport of GluIleLys, Extracellular

Reaction: PMF [side 1] + Glutamyl-Isoleucyl-Lysine [side 1] = PMF [side 2] + Glutamyl-Isoleucyl-Lysine [side 2]
Mass and charge balanced. Transport between compartments.
Compounds:
- PMF (MNXM01; mnx:PMF), H, charge 1, SMILES [H+]
- Glutamyl-Isoleucyl-Lysine (MNXM744716; biggM:gluilelys), C17H32N4O6, charge 0, SMILES CCC(C)[C@H](NC(=O)[C@H](N)CCC(=O)[O-])C(=O)N[C@H](CCCC[NH3+])C(=O)O

The same reaction in each source database:
- BiGG GLUILELYSt (Transport of GluIleLys, Extracellular): H+ [cytosol] + Glutamyl-Isoleucyl-Lysine [cytosol] = H+ [extracellular] + Glutamyl-Isoleucyl-Lysine [extracellular]
- VMH GLUILELYSt: h [extracellular] + Glutamyl-Isoleucyl-Lysine [extracellular] => h [cytosol] + Glutamyl-Isoleucyl-Lysine [cytosol]
